Possible Homo sapiens genes, matched automatically to the figure's text: PFKFB3, MEIS1, LDHA, PTPMT1, GOT2, GOT1, AMT, SDHB, GLS, CD36, NLN, CLPP, BCAT1, FASN, SCD

Caption: HSCs (top) and AML cells (bottom) rely on distinct yet overlapping metabolic pathways to sustain their function. HIF-1α enhances glycolysis by promoting pyruvate conversion to lactate through LDHA and activates PDK to downregulate oxidative metabolism by inhibiting PDH-mediated entry of pyruvate into the TCA cycle. FAO fuels the TCA cycle, where long-chain fatty acids are activated to fatty acyl-CoA in the cytosol and transported into mitochondria by the carnitine shuttle (CPT1/2), generating acetyl-CoA in both HSCs and leukaemic cells. Choline fuels lipid production in HSCs by supporting synthesis of the membrane lipids phosphatidylcholine and sphingomyelin. In AML cells, amino-acid metabolism further supports mitochondrial function. Glutamine is converted to glutamate by glutaminase (GLS) and subsequently to α-ketoglutarate (αKG) to replenish the TCA cycle, while cysteine contributes to reduced glutathione (GSH) synthesis to support succinate dehydrogenase (SDH) activity. BCAAs are catabolized by BCAT1 to generate branched-chain keto acids (BCKAs), which enter the TCA cycle as acetyl-CoA or succinyl-CoA (SucCoA). BCAT1 upregulation depletes αKG and suppresses DNA methylation in AML. Aspartate/glutamate carriers (AGC1/2) mediate amino-acid exchange between the cytosol and mitochondria in HSCs. Cytosolic oxaloacetate (OAA) is converted to malate, imported by the 2-oxoglutarate carrier (OGC), reconverted to OAA, and then transformed into aspartate by GOT2. NADH and FADH2 generated by the TCA cycle and FAO fuel OXPHOS, in which ETC complexes I–IV generate the mitochondrial membrane potential (Δψmt) used by complex V for ATP synthesis. In AML, mitochondrial proteases CLPP and neurolysin (NLN) preserve mitochondrial integrity by degrading damaged proteins. Notably, ETC complex IV activity is reduced in AML cells compared with HSCs. CoQ, coenzyme Q; Cyt c, cytochrome c; glucose-6-P, glucose-6-phosphate; PEP, phosphoenolpyruvate
Paper: Intrinsic and niche-dependent metabolic regulation of haematopoietic stem cells and implications for leukaemogenesis. Ayşegül Erdem, et al. Nat Cell Biol. 2026 Mar;28(3). PMC12977980, F1
Pathway figure: Glycolysis, mitochondrial metabolism, lipid and amino-acid pathways in supporting HSC and AML cell function
